Reactions and enzymes of one metabolic pathway
- linoleate 13S-lipoxygenase (EC 1.13.11.12) [Homo sapiens ALOX15; Mus musculus Alox15; Arabidopsis thaliana LOX2, LOX3, LOX4, LOX6]; arachidonate 12-lipoxygenase (EC 1.13.11.31) [Homo sapiens ALOX12, ALOX15; Mus musculus Alox12, Alox15, Alox12e]; arachidonate 15-lipoxygenase (EC 1.13.11.33) [Homo sapiens ALOX12, ALOX15, ALOX15B; Mus musculus Alox12, Alox15]; arachidonate 5-lipoxygenase (EC 1.13.11.34) [Homo sapiens ALOX5; Mus musculus Alox5]: linoleate + O2 = (9Z,11E,13S)-13-hydroperoxyoctadeca-9,11-dienoate
   note: natural substrates
   ids: KEGG R03626; MetaCyc LIPOXYGENASE-RXN; SABIO-RK 3408; BRENDA BR37113
- (Z)-3-hexen-1-ol acetyltransferase (EC 2.3.1.195) [Arabidopsis thaliana CHAT]; acetyl-CoA-benzylalcohol acetyltransferase (EC 2.3.1.224); alcohol O-acetyltransferase (EC 2.3.1.84) [Saccharomyces cerevisiae S288C ATF1, ATF2, EEB1, EHT1]: acetyl-CoA + (3Z)-hex-3-en-1-ol = CoA + (3Z)-hex-3-en-1-yl acetate
   note: natural substrates
   ids: MetaCyc RXN-11852; SABIO-RK 14832; BRENDA BR49455
- linoleate 13S-lipoxygenase (EC 1.13.11.12) [Homo sapiens ALOX15; Mus musculus Alox15; Arabidopsis thaliana LOX2, LOX3, LOX4, LOX6]; linoleate 11-lipoxygenase (EC 1.13.11.45): alpha-linolenate + O2 = (9Z,11E,13S,15Z)-13-hydroperoxyoctadeca-9,11,15-trienoate
   note: natural substrates
   ids: KEGG R07869; MetaCyc RXN-1321; SABIO-RK 9850; BRENDA BR50226,BS186660,BS461638
- alcohol dehydrogenase (EC 1.1.1.1) [Homo sapiens ADH1A, ADH1B, ADH1C, ADH6, ADH7, ADH5; Mus musculus Adh1, Adh7, Adh5; Saccharomyces cerevisiae S288C ADH1, ADH2, ADH3, ADH4, ADH5, SFA1; Escherichia coli K-12 yiaY, adhE, adhP, eutG, frmA; Arabidopsis thaliana ADH1, At1g22430, At1g22440, At1g32780, At1g64710, At4g22110, At5g24760, At5g42250, ADH2]; geraniol dehydrogenase (NADP+) (EC 1.1.1.183); alcohol dehydrogenase (NADP+) (EC 1.1.1.2) [Homo sapiens AKR1A1, AKR7A3; Mus musculus Akr1a1; Saccharomyces cerevisiae S288C ADH6, ADH7, YPR1; Escherichia coli K-12 ahr, dkgA, dkgB, gpr, yahK, yeaE, yqhD]; dihydroflavonol 4-reductase (EC 1.1.1.219) [Arabidopsis thaliana DFRA]; 3-methylbutanal reductase (EC 1.1.1.265) [Saccharomyces cerevisiae S288C GRE2]; alcohol dehydrogenase [NAD(P)+] (EC 1.1.1.71) [Homo sapiens CBR1; Mus musculus Cbr1]: trans-2-hexenol + NADP+ = trans-2-hexenal + NADPH
   note: natural substrates
   ids: MetaCyc RXN-12299; SABIO-RK 10103; BRENDA BS165075
- no enzyme assigned;  (EC 4.2.1.M17);  (EC 4.2.1.M19): 13(S)-HPOT <=> 12-Oxo-9(Z)-dodecenoic acid + 3-Hexenal
   note: natural substrates
   ids: KEGG R07870; MetaCyc RXN-1345
-  (EC 4.2.1.M17);  (EC 4.2.1.M19): (13S)-HPODE = (9Z)-traumatin + 1-hexanal
   note: natural substrates
   ids: MetaCyc HYDROHEX-RXN
- no enzyme assigned: (3Z)-hexenal = (E)-2-hexenal
   note: natural substrates
   ids: MetaCyc RXN-1346
- linoleate 13S-lipoxygenase (EC 1.13.11.12) [Homo sapiens ALOX15; Mus musculus Alox15; Arabidopsis thaliana LOX2, LOX3, LOX4, LOX6]: dioxygen + (9Z)-traumatin = 9-hydroperoxytraumatin
   note: natural substrates
   ids: MetaCyc RXN-23334
- no enzyme assigned: traumatin + dioxygen = traumatate + H+
   note: natural substrates
   ids: MetaCyc RXN-23336
- no enzyme assigned;  (EC 5.3.3): 12-Oxo-9(Z)-dodecenoic acid <=> Traumatin
   note: natural substrates
   ids: KEGG R07872; MetaCyc RXN-1349
- no enzyme assigned; alcohol dehydrogenase (EC 1.1.1.1) [Homo sapiens ADH1A, ADH1B, ADH1C, ADH6, ADH7, ADH5; Mus musculus Adh1, Adh7, Adh5; Saccharomyces cerevisiae S288C ADH1, ADH2, ADH3, ADH4, ADH5, SFA1; Escherichia coli K-12 yiaY, adhE, adhP, eutG, frmA; Arabidopsis thaliana ADH1, At1g22430, At1g22440, At1g32780, At1g64710, At4g22110, At5g24760, At5g42250, ADH2]: 3-Hexenal + NADH + H+ <=> 3-Hexenol + NAD+
   note: natural substrates
   ids: MetaCyc RXN-1347
- plant seed peroxygenase (EC 1.11.2.3) [Arabidopsis thaliana PXG1, PXG2, PXG3, PXG4, PXG5, PXG7]: 9-hydroperoxytraumatin + (9Z)-traumatin = 9-hydroxy traumatin + 9,10-epoxy-12-oxododecanoate
   note: natural substrates
   ids: MetaCyc RXN-23335
Gene names in square brackets are Swiss-Prot proteins with that EC number.

Pathway: traumatin and (Z)-3-hexen-1-yl acetate biosynthesis (MetaCyc pathway; reactions matched in BKMS-react)